SLC17A7
Organism: Homo sapiens
Identifier: Q9P2U7
Protein name: Vesicular glutamate transporter 1

Regulation collected from pathway and interaction resources:
1. RIMS1 (Regulating synaptic membrane exocytosis protein 1) acts on SLC17A7 [CellTalkDB, Fantom5, STRING, Wang, iTALK; PMID 32196115]
2. Signalling regulators without a cited paper, each activates SLC17A7: UNC13B [Wang]
3. FOXP3 (Forkhead box protein P3) regulates transcription of SLC17A7 [HTRIdb; PMID 20554955]

Intercellular roles and location: cell surface ligand, intracellular, plasma membrane, transmembrane, transporter